Reaction: a 2-acyl-sn-glycero-3-phosphocholine (MNXM1108087) + a hepta-acyl lipid A (MNXM1561213) = a 1,2-diacyl-sn-glycero-3-phosphocholine (MNXM1364390) + a lipid A (MNXM1561212)
Not balanced or not checked.
Compounds:
- a 2-acyl-sn-glycero-3-phosphocholine (MNXM1108087; chebi:57875), C9H19NO7P*, charge 0, SMILES [*]C(=O)O[C@H](CO)COP(=O)([O-])OCC[N+](C)(C)C
- a hepta-acyl lipid A (MNXM1561213; chebi:193142), C27H31N2O26P2*7, charge -4, SMILES [*]C(=O)O[C@H]([*])CC(=O)N[C@H]1[C@H](OC[C@H]2O[C@H](OP(=O)([O-])[O-])[C@H](NC(=O)C[C@@H]([*])OC([*])=O)[C@@H](OC(=O)C[C@@H]([*])O)[C@@H]2O)O[C@H](CO)[C@@H](OP(=O)([O-])[O-])[C@@H]1OC(=O)C[C@@H]([*])OC([*])=O
- a 1,2-diacyl-sn-glycero-3-phosphocholine (MNXM1364390; chebi:57643), C10H18NO8P*2, charge 0, SMILES [*]C(=O)OC[C@H](COP(=O)([O-])OCC[N+](C)(C)C)OC([*])=O
- a lipid A (MNXM1561212; chebi:193141), C26H32N2O25P2*6, charge -4, SMILES [*]C(=O)O[C@H]([*])CC(=O)N[C@H]1[C@H](OC[C@H]2O[C@H](OP(=O)([O-])[O-])[C@H](NC(=O)C[C@@H]([*])O)[C@@H](OC(=O)C[C@@H]([*])O)[C@@H]2O)O[C@H](CO)[C@@H](OP(=O)([O-])[O-])[C@@H]1OC(=O)C[C@@H]([*])OC([*])=O

The same reaction in each source database:
- Rhea: a lipid A + a 1,2-diacyl-sn-glycero-3-phosphocholine = a hepta-acyl lipid A + a 2-acyl-sn-glycero-3-phosphocholine

Names: lipid IVA palmitoyltransferase
EC numbers: 2.3.1.251 (lipid IVA palmitoyltransferase)
Source identifiers: Rhea 74275
MetaNetX MNXR202071
